Organism: Homo sapiens
Modification: phosphorylation

Substrates and sites (the sources may list a subunit or partner of the modifying enzyme):
1. TNF: Ser2 [HPRD, KEA, phosphoELM; PMID 8597870]

Enzyme: PDIK1L
Protein name: Serine/threonine-protein kinase PDIK1L